Pentose phosphate pathway in Homo sapiens
Subsystem of Cardiac mitochondrion model, a genome-scale metabolic model of Homo sapiens. It holds 1 reaction.
The model file names no subsystems; reactions are grouped by the subsystem or pathway that their identifiers have in BiGG, VMH, KEGG or MetaCyc, so a group may be only a fragment of its pathway.

- D-Glucose 6-phosphate <-> g6p-B(c) in the cytosol. Glucose 6 phosphate isomerase (EC 5.1.3.15, 5.3.1.9), no gene assigned.